Membrane bioenergetics in an organism that the file does not name
Subsystem of Published model iRS605_fixed, a genome-scale metabolic model of an organism that the file does not name. It holds 1 reaction.
The model file names no subsystems; reactions are grouped by the subsystem or pathway that their identifiers have in BiGG, VMH, KEGG or MetaCyc, so a group may be only a fragment of its pathway.

reaction | equation | compartment | EC | gene rule | PMID
nitrate reductase | 2 H+ [cytosol] + Menaquinol 7 [cytosol] + Nitrate [cytosol] => H2O [cytosol] + 2 H+ [extracellular space] + Menaquinone 7 [cytosol] + Nitrite [cytosol] | several | - | - | -